Organism: Brucella anthropi (strain ATCC 49188 / DSM 6882 / CCUG 24695 / JCM 21032 / LMG 3331 / NBRC 15819 / NCTC 12168 / Alc 37) (Ochrobactrum anthropi)

Sub-pathway: CoA from (R)-pantothenate
Step 1 of 5: Pantothenate kinase, gene coaA (Oant_0832), UniProt A6WX50, EC 2.7.1.33
  (R)-pantothenate + ATP = (R)-4'-phosphopantothenate + ADP + H(+) [RHEA:16373]
  Location: Cytoplasm
  Evidence for the pathway: by sequence model
Step 4 of 5: Phosphopantetheine adenylyltransferase, gene coaD (Oant_2180), UniProt A6X0Z2, EC 2.7.7.3
  (R)-4'-phosphopantetheine + ATP + H(+) = 3'-dephospho-CoA + diphosphate [RHEA:19801]
  Cofactors: Mg(2+)
  Location: Cytoplasm
  Evidence for the pathway: by sequence model

Pathway: coenzyme A biosynthesis (cofactor biosynthesis) in Brucella anthropi (strain ATCC 49188 / DSM 6882 / CCUG 24695 / JCM 21032 / LMG 3331 / NBRC 15819 / NCTC 12168 / Alc 37) (Ochrobactrum anthropi).
